Relations of Homo sapiens RNA18SN4 in Comparative Toxicogenomics Database, through Pathway Commons

RNA18SN4 is affected by 3,3',5-triiodo-L-thyronine [PMID 23397585]; Resveratrol [PMID 23557933]; bisphenol A [PMID 25047013]; chloropicrin [PMID 26352163]; dexamethasone [PMID 25047013].